Fabp1, Scp2 mouse PMID:25277800
Organism: Mus musculus
Type: Gene Ontology causal activity model
Gene products: Fabp1, Scp2

Activities in causal order:
1. activity of Fabp1 [genetic interaction, mutant phenotype: PMID 25277800]
   is causally upstream of or within step 2 (bile acid metabolic process) [genetic interaction: PMID 25277800]

2. bile acid metabolic process
   occurs in: liver [PMID 25277800]
   male mice

3. activity of Scp2 [genetic interaction: PMID 25277800]
   is causally upstream of or within step 4 (bile acid metabolic process) [genetic interaction, mutant phenotype: PMID 25277800]

4. bile acid metabolic process
   occurs in: liver [PMID 25277800]
   male mice

5. activity of Fabp1 [genetic interaction: PMID 25277800]
   is causally upstream of or within step 6 (cholesterol efflux) [genetic interaction: PMID 25277800]

6. cholesterol efflux
   occurs in: bile [PMID 25277800]
   male mice

7. activity of Scp2 [genetic interaction: PMID 25277800]
   is causally upstream of or within step 8 (cholesterol efflux) [genetic interaction: PMID 25277800]

8. cholesterol efflux
   occurs in: bile [PMID 25277800]
   male mice

9. activity of Fabp1 [genetic interaction: PMID 25277800]
   is causally upstream of or within step 10 (cholesterol metabolic process) [genetic interaction: PMID 25277800]

10. cholesterol metabolic process
   occurs in: bile [PMID 25277800]

11. activity of Scp2 [genetic interaction: PMID 25277800]
   is causally upstream of or within step 12 (cholesterol metabolic process) [genetic interaction: PMID 25277800]

12. cholesterol metabolic process
   occurs in: bile [PMID 25277800]